GOPC
Type: protein
Organism: Homo sapiens
Identifier: Q9HD26
Protein name: Golgi-associated PDZ and coiled-coil motif-containing protein

Targets:
1. GOPC up-regulates BECN1 by binding. PMID 21311563
2. GOPC down-regulates CFTR by binding. PMID 11707463
3. GOPC down-regulates ADRB1 by relocalization. PMID 15358775